MNXR122269: reaction in the MetaNetX namespace

Reaction: cis-caffeic acid (MNXM1370995) = (E)-caffeate (MNXM1370997) + hnu (MNXM517)
Not balanced or not checked.
Compounds:
- cis-caffeic acid (MNXM1370995; chebi:17395), C9H8O4, charge 0, SMILES O=C(O)/C=C\C1=CC(O)=C(O)C=C1
- (E)-caffeate (MNXM1370997; chebi:57770), C9H7O4, charge -1, SMILES O=C([O-])/C=C/C1=CC(O)=C(O)C=C1
- hnu (MNXM517; chebi:30212)
EC numbers: 5.2.1

The same reaction in each source database:
- MetaCyc RXN-8336: trans-caffeate + hν => cis-caffeate
